# Orthopoxvirus protein A27
KEGG ortholog K19263
Symbol: A27L

[Pathways]
* Virion - Orthopoxvirus (map03268)

[Functional classification]
* KEGG Orthology (KO) > Brite Hierarchies > Protein families: signaling and cellular processes > Glycosaminoglycan binding proteins
* KEGG Orthology (KO) > Brite Hierarchies > Viral protein families > Viral proteins
* Glycosaminoglycan binding proteins > Heparan sulfate / Heparin > Microbial pathogens
* Viral proteins > dsDNA viruses > Poxviridae
* Virus entry [br03220.html] > Viral entry protein - non-protein receptor interactions

[References]
* Amegadzie BY et al. Identification, sequence, and expression of the gene encoding a Mr 35,000 subunit of the vaccinia virus DNA-dependent RNA polymerase. J Biol Chem 266:13712-8 (1991) PMID:1856205
* Chang TH et al. Crystal structure of vaccinia viral A27 protein reveals a novel structure critical for its function and complex formation with A26 protein. PLoS Pathog 9:e1003563 (2013) doi:10.1371/journal.ppat.1003563
